Target: ANKRD46
Organism: Homo sapiens
Identifier: Q86W74
Protein name: Ankyrin repeat domain-containing protein 46

Regulation collected from pathway and interaction resources:
CTCF (Transcriptional repressor CTCF) induces transcription of ANKRD46 [DoRothEA-A, ENCODE-proximal, ORegAnno, PAZAR, DoRothEA confidence A; PMID 22951020]
FOXP3 (Forkhead box protein P3) regulates transcription of ANKRD46 [HTRIdb; PMID 20554955]
hsa-miR-21 targets the mRNA of ANKRD46 [miRTarBase; PMID 21219636]

Intercellular roles and location: intracellular, transmembrane, transmembrane predicted